hsa-miR-3714
Homo sapiens, miRTarBase

Content: experimentally tested microRNA to target interactions; genes are those of the organism named

Weak evidence from HITS-CLIP, PMID 19536157 (9):
URM1, C1D, B4GALNT3, CYSLTR2, DLGAP3, DLEU1, FSTL3, MOGAT1, FZR1

Weak evidence from HITS-CLIP, PMID 21572407 (1):
COL13A1

Weak evidence from HITS-CLIP, PMID 23313552 (8):
- BAHD1 (bromo adjacent homology domain containing 1)
- MRNIP (MRN complex interacting protein)
- MAN2B2 (mannosidase alpha class 2B member 2)
- PLLP (plasmolipin)
- KIAA1328 (KIAA1328)
- NEK4 (NIMA related kinase 4)
- SNRPD3 (small nuclear ribonucleoprotein D3 polypeptide)
- ATXN3 (ataxin 3)

Weak evidence from HITS-CLIP, PMID 23706177 (1):
GNAT1

Weak evidence from HITS-CLIP, PMID 23824327 (18):
- TMEM181 (transmembrane protein 181)
- SOX9 (SRY-box transcription factor 9)
- SMTNL2 (smoothelin like 2)
- ZNF674 (zinc finger protein 674)
- GGCX (gamma-glutamyl carboxylase)
- RNF24 (ring finger protein 24)
- DNAJC10 (DnaJ heat shock protein family (Hsp40) member C10)
- CD1D (CD1d molecule)
- SSR1 (signal sequence receptor subunit 1)
- SLC35E2A (solute carrier family 35 member E2A (pseudogene))
- ADRB3 (adrenoceptor beta 3)
- NDUFA7 (NADH:ubiquinone oxidoreductase subunit A7)
- S1PR2 (sphingosine-1-phosphate receptor 2)
- HECTD3 (HECT domain E3 ubiquitin protein ligase 3)
- UBXN2B (UBX domain protein 2B)
- GJD2 (gap junction protein delta 2)
- ERCC6L2 (ERCC excision repair 6 like 2)
- FAM186A (family with sequence similarity 186 member A)

Weak evidence from HITS-CLIP, PMID 27418678 (2):
ARSD, HAPLN1

Weak evidence from HITS-CLIP, PMID 28735896 (1):
- RASSF4 (Ras association domain family member 4)

Weak evidence from PAR-CLIP, PMID 20371350 (38):
RO60 SERTAD3 ZWINT SCAMP2 CCDC137 AK4 OTUD1 MRPL49 SDCBP NFIX CHSY1 CREBRF KLHL28 G3BP1 UBE3C ANP32E SFT2D3 KLHL42 SNX18 GCFC2 SCAMP4 LRRC1 GALNT4 LPCAT3 EPM2AIP1
GTF2E1 PTBP3 DDI2 LYSMD3 POC1B-GALNT4 GXYLT1 TMEM41A NCMAP SLC29A1 SPRTN PARP16 PTBP1 QKI

Weak evidence from PAR-CLIP, PMID 21572407 (11):
IFNAR2, FBXO28, ING1, GOSR1, ASB16, EFCAB14, ZNF507, ZNF460, SATB2, MARVELD2, WDR81

Weak evidence from PAR-CLIP, PMID 22012620 (5):
AMOTL1, HEPHL1, TBC1D1, UHMK1, ZNF582

Weak evidence from PAR-CLIP, PMID 22100165 (2):
- HSD17B12 (hydroxysteroid 17-beta dehydrogenase 12)
- TMEM106B (transmembrane protein 106B)

Weak evidence from PAR-CLIP, PMID 22291592 (2):
DPYSL5, TAGLN

Weak evidence from PAR-CLIP, PMID 23446348 (10):
PI4K2B, SRM, MYLIP, IFNGR1, ARL5B, KLHL15, TMEM167A, ZNF772, SLC16A1, CPEB3

Weak evidence from PAR-CLIP, PMID 23592263 (60):
- ADISSP (adipose secreted signaling protein)
- AMOTL2 (angiomotin like 2)
- ANKRD11 (ankyrin repeat domain 11)
- ANKRD53 (ankyrin repeat domain 53)
- ARHGAP1 (Rho GTPase activating protein 1)
- BTG2 (BTG anti-proliferation factor 2)
- BTRC (beta-transducin repeat containing E3 ubiquitin protein ligase)
- BZW1 (basic leucine zipper and W2 domains 1)
- C1QTNF6 (C1q and TNF related 6)
- C5orf24 (chromosome 5 open reading frame 24)
- CARNMT1 (carnosine N-methyltransferase 1)
- CCND1 (cyclin D1)
- CES2 (carboxylesterase 2)
- CFL2 (cofilin 2)
- COMMD5 (COMM domain containing 5)
- CRTAP (cartilage associated protein)
- CTNND1 (catenin delta 1)
- DDX52 (DExD-box helicase 52)
- DYRK3 (dual specificity tyrosine phosphorylation regulated kinase 3)
- EFNA1 (ephrin A1)
- FAM131B (family with sequence similarity 131 member B)
- GLO1 (glyoxalase I)
- GXYLT2 (glucoside xylosyltransferase 2)
- HSPA6 (heat shock protein family A (Hsp70) member 6)
- ICMT (isoprenylcysteine carboxyl methyltransferase)
- IL17RB (interleukin 17 receptor B)
- JADE2 (jade family PHD finger 2)
- LASP1 (LIM and SH3 protein 1)
- LAX1 (lymphocyte transmembrane adaptor 1)
- MALT1 (MALT1 paracaspase)
- MTDH (metadherin)
- MTFMT (mitochondrial methionyl-tRNA formyltransferase)
- NCR3LG1 (natural killer cell cytotoxicity receptor 3 ligand 1)
- NFIB (nuclear factor I B)
- PANK2 (pantothenate kinase 2)
- PATL1 (PAT1 homolog 1, processing body mRNA decay factor)
- PCCB (propionyl-CoA carboxylase subunit beta)
- PLIN3 (perilipin 3)
- PRR14L (proline rich 14 like)
- PRSS45P (serine protease 45, pseudogene)
- PTPRF (protein tyrosine phosphatase receptor type F)
- RAB5B (RAB5B, member RAS oncogene family)
- RARA (retinoic acid receptor alpha)
- RECK (reversion inducing cysteine rich protein with kazal motifs)
- RNF157 (ring finger protein 157)
- RNF41 (ring finger protein 41)
- SDE2 (spliceosome associated SDE2)
- SLC30A7 (solute carrier family 30 member 7)
- SLC71A2 (solute carrier family 71 member 2)
- SNAP23 (synaptosome associated protein 23)
- SRP9 (signal recognition particle 9)
- SRPRB (SRP receptor subunit beta)
- STARD3 (StAR related lipid transfer domain containing 3)
- TAF13 (TATA-box binding protein associated factor 13)
- TIPIN (TIMELESS interacting protein)
- WNT7B (Wnt family member 7B)
- ZBTB7B (zinc finger and BTB domain containing 7B)
- ZFP69B (ZFP69 zinc finger protein B)
- ZFYVE26 (zinc finger FYVE-type containing 26)
- ZNF609 (zinc finger protein 609)

Weak evidence from PAR-CLIP, PMID 23708386 (2):
TOM1L2, PAX5

Weak evidence from PAR-CLIP, PMID 24398324 (6):
CDK4, EVI5, FAM91A1, LITAF, USP14, VANGL1

Weak evidence from PAR-CLIP, PMID 26701625 (28):
- CEP170B (centrosomal protein 170B)
- CLEC2D (C-type lectin domain family 2 member D)
- DCUN1D3 (defective in cullin neddylation 1 domain containing 3)
- DLG5 (discs large MAGUK scaffold protein 5)
- FEM1A (fem-1 homolog A)
- FOXK1 (forkhead box K1)
- HOXC11 (homeobox C11)
- LIMK1 (LIM domain kinase 1)
- MLLT1 (MLLT1 super elongation complex subunit)
- NFE2L1 (NFE2 like bZIP transcription factor 1)
- NFIC (nuclear factor I C)
- NLE1 (notchless homolog 1)
- PNPLA2 (patatin like domain 2, triacylglycerol lipase)
- PPP1R13L (protein phosphatase 1 regulatory subunit 13 like)
- RBPJ (recombination signal binding protein for immunoglobulin kappa J region)
- SART3 (spliceosome associated factor 3, U4/U6 recycling protein)
- SBF1 (SET binding factor 1)
- SELENON (selenoprotein N)
- SEMA4B (semaphorin 4B)
- SMOX (spermine oxidase)
- SSU72 (SSU72 homolog, RNA polymerase II CTD phosphatase)
- STK35 (serine/threonine kinase 35)
- SZRD1 (SUZ RNA binding domain containing 1)
- TMEM214 (transmembrane protein 214)
- TOR1AIP2 (torsin 1A interacting protein 2)
- ULBP2 (UL16 binding protein 2)
- YKT6 (YKT6 vesicular SNARE protein)
- ZNF496 (zinc finger protein 496)

Weak evidence from PAR-CLIP, PMID 27292025 (19):
AGAP9 ATP5F1A CBFA2T2 CDKN1A CORO7 CRK GINM1 GNL3L HECW2 MAGEA12 MDK MYOM2 NUP205 POLR3K RBFOX2 RMDN1 SMU1 TRAF1 ZSCAN29
